Curated model of A. baumannii ATCC 19606 (BioModels MODEL2406250008): Biosynthesis of steroids
Organism: Acinetobacter baumannii ATCC 19606 = CIP 70.34 = JCM 6841
3 reactions and 1 gene.

1. trans-hexaprenyltranstransferase, EC 2.5.1.-
   all-trans-Heptaprenyl diphosphate + Isopentenyl diphosphate -> all-trans-Octaprenyl diphosphate + Diphosphate  (cytoplasm)

2. geranylgeranyl-diphosphate:isopentenyl-diphosphate transtransferase, EC 2.5.1.81
   Geranylgeranyl diphosphate + Isopentenyl diphosphate -> all-trans-Pentaprenyl diphosphate + Diphosphate  (cytoplasm)

3. 4-hydroxy-3-methylbut-2-en-1-yl diphosphate synthase, EC 1.17.4.3
   2-C-Methyl-D-erythritol 2,4-cyclodiphosphate + NADH -> NAD+ + 1-Hydroxy-2-methyl-2-butenyl 4-diphosphate  (cytoplasm)
   Genes: PROKKA_00616